Text mining of the figure suggests these Homo sapiens genes: HNF4A, SOX9, CTNNB1

Caption: Signal mapping of transcription factors regulating the fate of HPCs. (1) FoxA1/2 inhibits cellular energy metabolism to maintain the self-renewal. (2) Kupffer cells and Inflammatory cells release TGF-β, induce YB-1 nuclear translocation, and initiate the autophagy flow. (3) YB-1 binds to Matrix metalloproteinase genes, degrades the extracellular matrix, and promotes EMT. (4) Foxl1 is involved in the maintenance of the proliferation by crosstalk fibroblasts and hepatic stellate cells through the Hedgehog signaling pathway. (5) Macrophages acquire Wnt signals after phagocytosis of hepatocyte fragments, damaging Notch to create hepatocyte specifications. (6) Notch ligands expression in myoblasts promotes the selection of HPCs to BECs. (7) Snail inhibits hepatocyte lineage differentiation by directly inhibiting HNF4α and microRNA. (8) HNF4α restricts the migration and reduces the probability of malignant transformation. (9) HNF1α inhibits the tumor propensity
Paper: Transcriptional Control: A Directional Sign at the Crossroads of Adult Hepatic Progenitor Cells' Fates. Chenhao Xu, et al. Int J Biol Sci. 2024;20(9). PMC11234216, F3
Pathway figure: Signal mapping of transcription factors regulating the fate of HPCs
